fused thiol:disulfide interchange protein (reduced) (cpd15451) in ModelSEED biochemistry

formula X, charge 0, mass 1.0

BiGG dsbdrd

Formed in:
- trdrd + fused thiol:disulfide interchange protein (oxidized) <=> 2 H+ + trdox + fused thiol:disulfide interchange protein (reduced) (rxn08369)
Consumed in:
- protein disulfide isomerase II (oxidized) [inside] + fused thiol:disulfide interchange protein (reduced) [outside] <=> protein disulfide isomerase II (reduced) [inside] + fused thiol:disulfide interchange protein (oxidized) [outside] (rxn09292)
- fused thiol:disulfide interchange protein (reduced) [inside] + periplasmic disulfide isomerase/thiol-disulphide oxidase (oxidized) [outside] <=> fused thiol:disulfide interchange protein (oxidized) [inside] + periplasmic disulfide isomerase/thiol-disulphide oxidase (reduced) [outside] (rxn09293)